Oxidative Stress in Liver Pathophysiology and Disease
Oxidative Stress in Liver Pathophysiology and Disease. Abdolamir Allameh, et al. Antioxidants (Basel). 2023 Sep;12(9):1653. PMC10525124, F2

Major sources of ROS production and NRF2 signaling pathway in liver cells.

Candidate Homo sapiens genes, from OCR of the figure and alias matching: NOX4, NOX1, DUOX2, DUOX1, NOX5, KEAP1, CAT
